propanoyl-CoA + 3 malonyl-CoA + AH2 + 2 S-adenosyl-L-methionine + H(+) = 2-ethyl-4,6-dihydroxy-3,5-dimethylbenzaldehyde + A + 2 S-adenosyl-L-homocysteine + 3 CO2 + 4 CoA + H2O
Rhea reaction RHEA:64504

Left side:
- propanoyl-CoA [propionyl-CoA(4−)]: CHEBI:57392; formula C24H36N7O17P3S, charge -4; SMILES CCC(=O)SCCNC(=O)CCNC(=O)[C@H](O)C(C)(C)COP(=O)([O-])OP(=O)([O-])OC[C@H]1O[C@@H](n2cnc3c(N)ncnc32)[C@H](O)[C@@H]1OP(=O)([O-])[O-]
- AH2 [hydrogen donor]: CHEBI:17499; formula H2R, charge 0; SMILES [H]*[H]
- H(+) [hydron]: CHEBI:15378; formula H, charge 1; SMILES [H+]
- 3 x malonyl-CoA [malonyl-CoA(5−)]: CHEBI:57384; formula C24H33N7O19P3S, charge -5; SMILES CC(C)(COP(=O)([O-])OP(=O)([O-])OC[C@H]1O[C@@H](n2cnc3c(N)ncnc32)[C@H](O)[C@@H]1OP(=O)([O-])[O-])[C@@H](O)C(=O)NCCC(=O)NCCSC(=O)CC(=O)[O-]
- 2 x S-adenosyl-L-methionine [S-adenosyl-L-methionine zwitterion]: CHEBI:59789; formula C15H23N6O5S, charge 1; SMILES C[S+](CC[C@H]([NH3+])C(=O)[O-])C[C@H]1O[C@@H](n2cnc3c(N)ncnc32)[C@H](O)[C@@H]1O
Right side:
- 2-ethyl-4,6-dihydroxy-3,5-dimethylbenzaldehyde [6-ethyl-2,4-dihydroxy-3,5-dimethylbenzaldehyde]: CHEBI:133958; formula C11H14O3, charge 0; SMILES CCc1c(C)c(O)c(C)c(O)c1C=O
- A [hydrogen acceptor]: CHEBI:13193; formula R, charge 0; SMILES *
- H2O [water]: CHEBI:15377; formula H2O, charge 0; SMILES O
- 2 x S-adenosyl-L-homocysteine [S-adenosyl-L-homocysteine zwitterion]: CHEBI:57856; formula C14H20N6O5S, charge 0; SMILES Nc1ncnc2c1ncn2[C@@H]1O[C@H](CSCC[C@H]([NH3+])C(=O)[O-])[C@@H](O)[C@H]1O
- 3 x CO2 [carbon dioxide]: CHEBI:16526; formula CO2, charge 0; SMILES O=C=O
- 4 x CoA [coenzyme A(4−)]: CHEBI:57287; formula C21H32N7O16P3S, charge -4; SMILES CC(C)(COP(=O)([O-])OP(=O)([O-])OC[C@H]1O[C@@H](n2cnc3c(N)ncnc32)[C@H](O)[C@@H]1OP(=O)([O-])[O-])[C@@H](O)C(=O)NCCC(=O)NCCS
Reaction SMILES (left to right): CCC(=O)SCCNC(=O)CCNC(=O)[C@H](O)C(C)(C)COP(=O)([O-])OP(=O)([O-])OC[C@H]1O[C@@H](N2C=NC3=C2N=CN=C3N)[C@H](O)[C@@H]1OP(=O)([O-])[O-].CC(C)(COP(=O)([O-])OP(=O)([O-])OC[C@H]1O[C@@H](N2C=NC3=C2N=CN=C3N)[C@H](O)[C@@H]1OP(=O)([O-])[O-])[C@@H](O)C(=O)NCCC(=O)NCCSC(=O)CC(=O)[O-].CC(C)(COP(=O)([O-])OP(=O)([O-])OC[C@H]1O[C@@H](N2C=NC3=C2N=CN=C3N)[C@H](O)[C@@H]1OP(=O)([O-])[O-])[C@@H](O)C(=O)NCCC(=O)NCCSC(=O)CC(=O)[O-].CC(C)(COP(=O)([O-])OP(=O)([O-])OC[C@H]1O[C@@H](N2C=NC3=C2N=CN=C3N)[C@H](O)[C@@H]1OP(=O)([O-])[O-])[C@@H](O)C(=O)NCCC(=O)NCCSC(=O)CC(=O)[O-].[H]*[H].C[S+](CC[C@H]([NH3+])C(=O)[O-])C[C@H]1O[C@@H](N2C=NC3=C2N=CN=C3N)[C@H](O)[C@@H]1O.C[S+](CC[C@H]([NH3+])C(=O)[O-])C[C@H]1O[C@@H](N2C=NC3=C2N=CN=C3N)[C@H](O)[C@@H]1O.[H+]>>[H]C(=O)C1=C(CC)C(C)=C(O)C(C)=C1O.*.NC1=NC=NC2=C1N=CN2[C@@H]1O[C@H](CSCC[C@H]([NH3+])C(=O)[O-])[C@@H](O)[C@H]1O.NC1=NC=NC2=C1N=CN2[C@@H]1O[C@H](CSCC[C@H]([NH3+])C(=O)[O-])[C@@H](O)[C@H]1O.O=C=O.O=C=O.O=C=O.CC(C)(COP(=O)([O-])OP(=O)([O-])OC[C@H]1O[C@@H](N2C=NC3=C2N=CN=C3N)[C@H](O)[C@@H]1OP(=O)([O-])[O-])[C@@H](O)C(=O)NCCC(=O)NCCS.CC(C)(COP(=O)([O-])OP(=O)([O-])OC[C@H]1O[C@@H](N2C=NC3=C2N=CN=C3N)[C@H](O)[C@@H]1OP(=O)([O-])[O-])[C@@H](O)C(=O)NCCC(=O)NCCS.CC(C)(COP(=O)([O-])OP(=O)([O-])OC[C@H]1O[C@@H](N2C=NC3=C2N=CN=C3N)[C@H](O)[C@@H]1OP(=O)([O-])[O-])[C@@H](O)C(=O)NCCC(=O)NCCS.CC(C)(COP(=O)([O-])OP(=O)([O-])OC[C@H]1O[C@@H](N2C=NC3=C2N=CN=C3N)[C@H](O)[C@@H]1OP(=O)([O-])[O-])[C@@H](O)C(=O)NCCC(=O)NCCS.[H]O[H]
Status: approved, chemically balanced.

Enzymes curated in Swiss-Prot (1 proteins, 1 organisms):
- Aspergillus nidulans (strain FGSC A4 / ATCC 38163 / CBS 112.46 / NRRL 194 / M139) (Emericella nidulans): pkdA, Non-reducing polyketide synthase pkdA (Q5BG07; physiological direction left-to-right; experimental; PMID:22510154)

Literature: PMID:22510154
